(2E,6E)-farnesyl-diphosphate diphosphate-lyase [(S)-beta-bisabolene-forming]
KEGG reaction R09623

[Equation]
trans,trans-Farnesyl diphosphate <=> (S)-beta-Bisabolene + Diphosphate

[Compounds]
Diphosphate (C00013, H4P2O7)
trans,trans-Farnesyl diphosphate (C00448, C15H28O7P2)
(S)-beta-Bisabolene (C16775, C15H24)

[Substrate-product pairs]
trans,trans-Farnesyl diphosphate / (S)-beta-Bisabolene (RC02771)

[Pathways]
Sesquiterpenoid and triterpenoid biosynthesis (map00909)

[Enzymes]
(S)-beta-bisabolene synthase (EC 4.2.3.55)

[Orthologs]
(S)-beta-bisabolene synthase (K15794)

[Cross-references]
RHEA: 28269
